prostaglandin E1 = prostaglandin A1 + H2O
Rhea reaction RHEA:50548

Left side:
- prostaglandin E1 [prostaglandin E1(1−)]: CHEBI:57397; formula C20H33O5, charge -1; SMILES CCCCC[C@H](O)/C=C/[C@H]1[C@H](O)CC(=O)[C@@H]1CCCCCCC(=O)[O-]
Right side:
- prostaglandin A1 [prostaglandin A1(1−)]: CHEBI:57398; formula C20H31O4, charge -1; SMILES CCCCC[C@H](O)/C=C/[C@H]1C=CC(=O)[C@@H]1CCCCCCC(=O)[O-]
- H2O [water]: CHEBI:15377; formula H2O, charge 0; SMILES O
Reaction SMILES (left to right): CCCCC[C@H](O)/C=C/[C@H]1[C@H](O)CC(=O)[C@@H]1CCCCCCC(=O)[O-]>>CCCCC[C@H](O)/C=C/[C@H]1C=CC(=O)[C@@H]1CCCCCCC(=O)[O-].[H]O[H]
Status: approved, chemically balanced.

Literature: PMID:234423
